Pathway figure: Hsa_circ_0010957 level is increased and sponges microRNA-125b in CD4+ T cells of patients with systemic lupus erythematosus
Paper: Hsa_circ_0010957 level is increased and sponges microRNA-125b in CD4+ T cells of patients with systemic lupus erythematosus. Shan He, et al. Mol Med Rep. 2021 Jun;23(6):469. PMC8097751, F6

Caption: Schematic diagram exhibiting the hsa_circ_0010957/miR-125b/STAT3 signaling pathway in SLE. Upregulated hsa_circ_0010957 in CD4+ T cells of SLE is able to act as a sponge for miR-125b, and thereby activated the STAT3 signaling by suppressing miR-125b. Hsa_circ_0010957 in SLE is involved in the secretion of inflammatory cytokines of CD4+ T cells via regulating miR-125b/STAT3 signaling. SLE, systemic lupus erythematosus; miR/miRNA, microRNA; IL, interleukin.
